Organism: Rattus norvegicus
Source: PhosphoSitePlus kinase-substrate dataset
Notation: residue and position, then seven residues on each side, with modifiable residues in lower case

Substrates (2):
- Nr3c1 (nuclear receptor subfamily 3, group C, member 1): S246 LIDENLLsPLAGEDD in GCR (in vitro, human kinase)
- Stmn2 (stathmin 2): S62 ELILKPPsPISEAPR in Stathmin (in vitro); S73 EAPRTLAsPKKkDLs in Stathmin (in vitro)

Kinase: Mapk10 (mitogen activated protein kinase 10)
